Reaction: NADH + 7-Methoxy-2-quinolinone-4-carboxylate = 7-Methoxy-2-quinolinone-4-carboxaldehyde + NAD(+) + H2O
Not balanced or not checked.
Compounds:
- NADH (MNXM10; chebi:57945), C21H27N7O14P2, charge -2, SMILES NC(=O)C1=CN([C@@H]2O[C@H](COP(=O)([O-])OP(=O)([O-])OC[C@H]3O[C@@H](N4C=NC5=C4N=CN=C5N)[C@H](O)[C@@H]3O)[C@@H](O)[C@H]2O)C=CC1
- 7-Methoxy-2-quinolinone-4-carboxylate (MNXM166681; sabiorkM:20951)
- 7-Methoxy-2-quinolinone-4-carboxaldehyde (MNXM166680; sabiorkM:20950)
- NAD(+) (MNXM8; chebi:57540), C21H26N7O14P2, charge -1, SMILES NC(=O)C1=CC=C[N+]([C@@H]2O[C@H](COP(=O)([O-])OP(=O)([O-])OC[C@H]3O[C@@H](N4C=NC5=C4N=CN=C5N)[C@H](O)[C@@H]3O)[C@@H](O)[C@H]2O)=C1
- H2O (WATER; mnx:WATER), H2O, charge 0, SMILES [H]O[H]

The same reaction in each source database:
- SABIO-RK: NAD+ + H2O + 7-Methoxy-2-quinolinone-4-carboxaldehyde = NADH + H+ + 7-Methoxy-2-quinolinone-4-carboxylate

Names: aldehyde dehydrogenase (NAD(+))
EC numbers: 1.2.1.3 (aldehyde dehydrogenase (NAD(+)))
Source identifiers: SABIO-RK 6912
MetaNetX MNXR133050
